MNXR199403: reaction in the MetaNetX namespace

Reaction: an [HPr]-O-phospho-L-serine + H(+) + ADP = an [HPr]-L-serine + ATP
Mass and charge balanced.
Compounds:
- an [HPr]-O-phospho-L-serine (MNXM1562901; metacycM:HPR-PHOSPHOSERINES), C3H4NO5P*2, charge -2, SMILES [*]N[C@@H](COP(=O)([O-])[O-])C([*])=O
- H(+) (MNXM1; mnx:PROTON), H, charge 1, SMILES [H+]
- ADP (MNXM40333; chebi:456216), C10H12N5O10P2, charge -3, SMILES NC1=NC=NC2=C1N=CN2[C@@H]1O[C@H](COP(=O)([O-])OP(=O)([O-])[O-])[C@@H](O)[C@H]1O
- an [HPr]-L-serine (MNXM1563176; metacycM:an-HPr-L-serine), C3H5NO2*2, charge 0, SMILES [*]N[C@@H](CO)C([*])=O
- ATP (MNXM3; chebi:30616), C10H12N5O13P3, charge -4, SMILES NC1=NC=NC2=C1N=CN2[C@@H]1O[C@H](COP(=O)([O-])OP(=O)([O-])OP(=O)([O-])[O-])[C@@H](O)[C@H]1O
EC numbers: 2.7.11

The same reaction in each source database:
- MetaCyc RXN-22580: an [HPr]-L-serine + ATP <=> an [HPr]-O-phospho-L-serine + ADP + H+
